stigma estolide biosynthesis

Organisms with evidence: Petunia x hybrida
Source: PlantCyc 17.0

Identifier: PWY-6453
Pathway class: Fatty Acid and Lipid Biosynthesis
Expected taxonomic range: Solanaceae
References: PMID 19940120, 18481134

Summary:
Estolides are linear oligomeric polyesters that naturally occur in plants [PMID 18481134]. The carboxyl groups and the hydroxyl fatty acids are dehydrated to form the oligomers of polyesters. Chemical synthesis of the estolides is carried out under very high temperature and pressures. This results in bad odors and makes them unsuitable as food additives, though they are extensively used in other industrial applications. The stigma of Petunia x hybrida are covered with a lot of exudates which is primarily lipidic along with minor amounts of proteins, sugars and pigments. The lipid based polyester is the main component of the stigma exudate, it is a a ω-hydroxy fatty acid with the terminal or omega carbon containing a hydroxyl group. The Petunia x hybrida stigma exudate contains nearly 96% fatty acids. They are mostly of the oleate and linoleate types.

Reactions in order:
1. linoleoyl-CoA + a reduced [NADPH-hemoprotein reductase] + dioxygen => 18-hydroxylinoleoyl-CoA + an oxidized [NADPH-hemoprotein reductase] + H2O (EC 1.14.14.129; RXN-16116)
   no enzyme is linked to this step in the database
2. 18-hydroxylinoleoyl-CoA + 1-(18-hydroxyoleoyl)-sn-glycrol 3-phosphate => 1-[18-hydroxyoeoyl]-2-[18-hydroxy-lioleoyl]-sn-glycerol 3-phosphate + coenzyme A (EC 2.3.1.51; RXN-16118)
   no enzyme is linked to this step in the database
3. 1-[18-hydroxyoeoyl]-2-[18-hydroxy-lioleoyl]-sn-glycerol 3-phosphate + H2O => 1-[18-hydroxyoeoyl]-2-[18-hydroxy-linoleoyl]-sn-glycerol + phosphate (EC 3.1.3.4; RXN-16121)
   no enzyme is linked to this step in the database
4. 18-hydroxylinoleoyl-CoA + tri-acyl estolide => tetra-acyl estolide + coenzyme A (RXN-16120)
   no enzyme is linked to this step in the database
   follows step 1
5. oleoyl-CoA + a reduced [NADPH-hemoprotein reductase] + dioxygen => 18-hydroxyoleoyl-CoA + an oxidized [NADPH-hemoprotein reductase] + H2O (EC 1.14.14.129; RXN-1063)
   enzyme: CYP86A8 monooxygenase [Arabidopsis thaliana], encoded by CYP86A8 (AT2G45970); evidence: PMID 11493698. Note: CYP86A8 hydroxylates fatty acids of various chain lengths, but the highest activity was observed with palmitate and oleate as substrates. Arabidopsis mutants in CYP86A8 displayed defects in cuticle formation, which indicated a physiological role of CYP86A8 in cutin biosynthesis.
   enzyme: oleate ω-hydroxylase [Arabidopsis thaliana], encoded by CYP86A2 (AT4G00360); evidence: PMID 15241470, 17427946. Note: CYP86A2 is involved in cutin biosynthesis. The Arabidopsis CYP86A2 mutant plants had an altered leaf cuticle structure. Cutin content in inflorescence stems was reduced by 70% in the mutants, when compared to wild type plants. Microsome fractions of insect cells expressing CYP86A2 was shown to hydroxylate oleate. Palmitate was not tested as a substrate in the assay.
   enzyme: fatty acid ω-hydroxylase [Arabidopsis thaliana], encoded by CYP94C1 (AT2G27690); evidence: PMID 17868380. Note: The Arabidopsis enzyme was expressed in yeast. It had highest ω-hydroxylase activity with 9,10-epoxystearic acid, while also metabolized lauric acid (C12:0) and C18 unsaturated fatty acids. The enzyme activity with palmitic acid was low. When assayed with lauric acid, in addition to ω-hydroxylauric acid, a dicarboxylate derivative of lauric acid was detected after prolonged incubation. It indicates that CYP94C1 is capable of oxidizing fatty acids all the way to their dicarboxylate derivatives (so called ω-oxidation pathway).
   enzyme: oleate hydroxylase [Glycine max], gene not recorded (protein fatty acid ω-hydroxylase). Note: A CYP450 activity capable of ω-hydroxylation of fatty acids was detected in microsomes of soy bean seedlings. Its activity with 9,10-epoxystearic acid was 38-fold higher than with oleic acid, and 11.5-fold higher than with 9,10-dihydroxystearic acid.
   enzyme: oleate ω-hydroxylase [Arabidopsis thaliana], encoded by CYP86A4 (AT1G01600); evidence: PMID 19959665, 17427946. Note: CYP86A4 is highly expressed in flowers and is involved in cutin biosynthesis in flower tissues. Flower cutin monomer content of mutant plants had a 45-58% reduction in 16-hydroxypalmitate, 10,16-dihydroxypalmitate, and 1,16-hexadecanedioic acid. Microsome fractions of insect cells expressing CYP86A4 was shown to hydroxylate oleate. Palmitate was not tested as a substrate in the assay.
   enzyme: oleate ω-hydroxylase [Arabidopsis thaliana], encoded by CYP86A1 (AT5G58860); located in endoplasmic reticulum; evidence: PMID 18544608, 9500987. Note: CYP86A1 is specifically expressed in roots and is involved in root suberin biosynthesis. Arabidopsis CYP86A1 mutants had a significant reduction of root suberin monomer contents, most notably omega-hydroxyacids of chain length C16 and C18, and alpha,omega-diacids with chain length C16-C20. Among the CYP86 and CYP94 fatty acid omega-hydroxylase subfamilies, CYP86A1 is so far the only one identified to be involved in suberin biosynthesis. The catalytic activity of CYP86A1 was demonstrated in microsomes from yeast expressing the Arabidopsis gene. CYP86A1 was clearly shown a fatty acid omega-hydroxylase that metabolized saturated and unsaturated mid to long chain fatty acids. The highest catalytic activity was found with palmitate, followed by oleate. Stearate, however, was not metabolized by CYP86A1.
   enzyme: oleate omega-hydroxylase [Arabidopsis thaliana], encoded by CYP86A1 (AT5G58860); located in endoplasmic reticulum; evidence: PMID 18544608, 9500987. Note: CYP86A1 is specifically expressed in roots and is involved in root suberin biosynthesis. Arabidopsis CYP86A1 mutants had a significant reduction of root suberin monomer contents, most notably omega-hydroxyacids of chain length C16 and C18, and alpha,omega-diacids with chain length C16-C20. Among the CYP86 and CYP94 fatty acid omega-hydroxylase subfamilies, CYP86A1 is so far the only one identified to be involved in suberin biosynthesis. The catalytic activity of CYP86A1 was demonstrated in microsomes from yeast expressing the Arabidopsis gene. CYP86A1 was clearly shown a fatty acid omega-hydroxylase that metabolized saturated and unsaturated mid to long chain fatty acids. The highest catalytic activity was found with palmitate, followed by oleate. Stearate, however, was not metabolized by CYP86A1.
6. 18-hydroxyoleoyl-CoA + 1-[18-hydroxyoeoyl]-2-[18-hydroxy-linoleoyl]-sn-glycerol => tri-acyl estolide + coenzyme A (EC 2.3.1; RXN-16119)
   no enzyme is linked to this step in the database
7. 18-hydroxyoleoyl-CoA + sn-glycerol 3-phosphate => 1-(18-hydroxyoleoyl)-sn-glycrol 3-phosphate + coenzyme A (EC 2.3.1.15; RXN-16117)
   no enzyme is linked to this step in the database
   follows step 5

Genes (5): CYP86A8, CYP86A2, CYP94C1, CYP86A4, CYP86A1
